Organism: Rickettsia rickettsii

Sub-pathway: lipid IV(A) from (3R)-3-hydroxytetradecanoyl-[acyl-carrier-protein] and UDP-N-acetyl-alpha-D-glucosamine
Step 1 of 6: Acyl-[acyl-carrier-protein]--UDP-N-acetylglucosamine O-acyltransferase, gene lpxA, UniProt P32199, EC 2.3.1.129
  a (3R)-hydroxyacyl-[ACP] + UDP-N-acetyl-alpha-D-glucosamine = a UDP-3-O-[(3R)-3-hydroxyacyl]-N-acetyl-alpha-D-glucosamine + holo-[ACP] [RHEA:67812]
  Location: Cytoplasm
  Evidence for the pathway: by sequence model
Step 6 of 6: Tetraacyldisaccharide 4'-kinase, gene lpxK, UniProt P58187, EC 2.7.1.130
  a lipid A disaccharide + ATP = a lipid IVA + ADP + H(+) [RHEA:67840]
  Function: Transfers the gamma-phosphate of ATP to the 4'-position of a tetraacyldisaccharide 1-phosphate intermediate (termed DS-1-P) to form tetraacyldisaccharide 1,4'-bis-phosphate (lipid IVA).
  Evidence for the pathway: by sequence model

Pathway: lipid IV(A) biosynthesis (glycolipid biosynthesis) in Rickettsia rickettsii.
